Pathway: IMP biosynthesis via de novo pathway
Organism: Pseudomonas putida (strain GB-1)

Class: Purine metabolism

Sub-pathway: 5-amino-1-(5-phospho-D-ribosyl)imidazole-4-carboxamide from 5-amino-1-(5-phospho-D-ribosyl)imidazole-4-carboxylate
Step 1 of 2: Phosphoribosylaminoimidazole-succinocarboxamide synthase, gene purC (PputGB1_4178), UniProt B0KSY0, EC 6.3.2.6
  5-amino-1-(5-phospho-D-ribosyl)imidazole-4-carboxylate + L-aspartate + ATP = (2S)-2-[5-amino-1-(5-phospho-beta-D-ribosyl)imidazole-4-carboxamido]succinate + ADP + phosphate + 2 H(+) [RHEA:22628]
  Evidence for the pathway: by sequence model

Sub-pathway: 5-formamido-1-(5-phospho-D-ribosyl)imidazole-4-carboxamide from 5-amino-1-(5-phospho-D-ribosyl)imidazole-4-carboxamide (10-formyl THF route)
Step 1 of 1: Bifunctional purine biosynthesis protein PurH, gene purH (PputGB1_4875), UniProt B0KJZ6, EC 2.1.2.3, 3.5.4.10
  (6R)-10-formyltetrahydrofolate + 5-amino-1-(5-phospho-beta-D-ribosyl)imidazole-4-carboxamide = 5-formamido-1-(5-phospho-D-ribosyl)imidazole-4-carboxamide + (6S)-5,6,7,8-tetrahydrofolate [RHEA:22192]
  IMP + H2O = 5-formamido-1-(5-phospho-D-ribosyl)imidazole-4-carboxamide [RHEA:18445]
  Evidence for the pathway: by sequence model

Sub-pathway: IMP from 5-formamido-1-(5-phospho-D-ribosyl)imidazole-4-carboxamide
Step 1 of 1: Bifunctional purine biosynthesis protein PurH, gene purH (PputGB1_4875), UniProt B0KJZ6, EC 2.1.2.3, 3.5.4.10
  (6R)-10-formyltetrahydrofolate + 5-amino-1-(5-phospho-beta-D-ribosyl)imidazole-4-carboxamide = 5-formamido-1-(5-phospho-D-ribosyl)imidazole-4-carboxamide + (6S)-5,6,7,8-tetrahydrofolate [RHEA:22192]
  IMP + H2O = 5-formamido-1-(5-phospho-D-ribosyl)imidazole-4-carboxamide [RHEA:18445]
  Evidence for the pathway: by sequence model

Sub-pathway: N(2)-formyl-N(1)-(5-phospho-D-ribosyl)glycinamide from N(1)-(5-phospho-D-ribosyl)glycinamide (formate route)
Step 1 of 1: Formate-dependent phosphoribosylglycinamide formyltransferase, gene purT (PputGB1_1062), UniProt B0KRH6, EC 6.3.1.21
  N(1)-(5-phospho-beta-D-ribosyl)glycinamide + formate + ATP => N(2)-formyl-N(1)-(5-phospho-beta-D-ribosyl)glycinamide + ADP + phosphate + H(+) [RHEA:24829]
  Evidence for the pathway: by sequence model

Sub-pathway: 5-amino-1-(5-phospho-D-ribosyl)imidazole from N(2)-formyl-N(1)-(5-phospho-D-ribosyl)glycinamide
Step 2 of 2: Phosphoribosylformylglycinamidine cyclo-ligase, gene purM (PputGB1_1263), UniProt B0KT52, EC 6.3.3.1
  2-formamido-N(1)-(5-O-phospho-beta-D-ribosyl)acetamidine + ATP = 5-amino-1-(5-phospho-beta-D-ribosyl)imidazole + ADP + phosphate + H(+) [RHEA:23032]
  Location: Cytoplasm
  Evidence for the pathway: by sequence model
